MNXR200274: reaction in the MetaNetX namespace

Reaction: a 3-carboxymethyl-3-hydroxy-acyl-[acyl-carrier protein] (MNXM1562631) = 4-carboxy-3-alkylbut-2-enoyl-[acyl-carrier protein] (MNXM1562646) + H2O (WATER)
Mass and charge balanced.
EC numbers: 4.2.1.ca

The same reaction in each source database:
- MetaCyc RXN-23769: a 3-carboxymethyl-3-hydroxy-acyl-[acyl-carrier protein] => 4-carboxy-3-alkylbut-2-enoyl-[acyl-carrier protein] + H2O
